MOCO_RNA_motif regulon
Shewanella sp ANA-3, RegPrecise 3

Biological process: Molybdopterin biosynthesis; Molybdenum homeostasis
Effector: Molybdenum
Regulator family: RF01055
Regulog: MOCO_RNA_motif - Shewanellaceae
Regulator type: RNA regulatory element
Size: 7 genes in 1 operons
Method: comparative genomics reconstruction; positions are relative to the first gene's start codon

Regulated operons:
- moaA-moaC-moaD-moaE-modA-modB-modC. Element: GAATGACGGTTCTCC... at -87 (score 91.7). Genes: moaA (Shewana3_0274): Molybdenum cofactor biosynthesis protein MoaA; moaC (Shewana3_0275): Molybdenum cofactor biosynthesis protein MoaC; moaD (Shewana3_0276): Molybdenum cofactor biosynthesis protein MoaD; moaE (Shewana3_0277): Molybdenum cofactor biosynthesis protein MoaE; modA (Shewana3_0278): Molybdenum ABC transporter, periplasmic molybdenum-binding protein ModA (TC 3.A.1.8.1); modB (Shewana3_0279): Molybdenum ABC transporter, permease protein (TC 3.A.1.8.1); modC (Shewana3_0280): Molybdenum ABC transporter, ATP-binding protein (TC 3.A.1.8.1).
